A compound

[Properties]
  Formula: C17H22O5
  Exact mass: 306.1467
  Mol weight: 306.35

[Classification]
  Phytochemical compounds > Terpenoids > Sesquiterpenoids (C15) > Germacrenes

The compound described above: Lipiferolide
KEGG compound C09497

[Cross-references]
  CAS: 41059-80-7
  PubChem: 11688
  KNApSAcK: C00003319
  NIKKAJI: J17.674E
